Pathway: S-adenosylmethioninamine biosynthesis
Organism: Escherichia coli O45:K1 (strain S88 / ExPEC)

Class: Amine and polyamine biosynthesis

Sub-pathway: S-adenosylmethioninamine from S-adenosyl-L-methionine
Step 1 of 1: S-adenosylmethionine decarboxylase proenzyme, gene speD (ECS88_0129), UniProt B7MBA3, EC 4.1.1.50
  S-adenosyl-L-methionine + H(+) = S-adenosyl 3-(methylsulfanyl)propylamine + CO2 [RHEA:15981]
  Cofactors: pyruvate
  Evidence for the pathway: by sequence model
